EC 1.5.1.38: FMN reductase (NADPH) (BRENDA) (part 2 of 2)

Protein in Vibrio harveyi No. 392: studied in [Jablonski 1977]
Natural substrates and products in Vibrio harveyi No. 392: FMN + NADPH + H+ -> FMNH2 + NADP+ [Jablonski 1977]
Substrates and products in Vibrio harveyi No. 392: FAD + NADPH + H+ -> FADH2 + NADP+ [Jablonski 1977]; FMN + NADPH + H+ -> FMNH2 + NADP+ (the NADPH specific FMN reductase does not utilize NADH) [Jablonski 1977]; the enzyme also exhibits appreciable activity with some artificial acceptors: menadione, 2,6-dichlorophenolindophenol, KFeCN6 or 5,5'-dithiobis(2-nitrobenzoic acid). Low activity with methylene blue as acceptor [Jablonski 1977]

Protein in Bacillus cereus ATCC 14579: BC_3024 (Q81BW8) [Gwenin 2015]
Substrates and products in Bacillus cereus ATCC 14579: FMNH2 + NADP+ <=> FMN + NADPH + H+ (FMN is enzyme-bound) [Gwenin 2015]; the nitroreductase of Bacillus cereus strain ATCC 14579 encoded by gene BC_1619 also shows NADPH-dependent FMN reductase activity, and interacts with the prodrug 5-(1-aziridinyl)-2,4-dinitrobenzamide, i.e. CB1954, converting it to either the toxic 2'- or 4'-hydroxylamine metabolites with cofactor NAD(P)H, overview [Gwenin 2015]

Natural substrates and products in Vibrio harveyi MAV / ATCC 33843: FMN + NADPH + H+ -> FMNH2 + NADP+ [Lei 1994]

References:
[Jablonski 1977] Jablonski, E.; DeLuca, M. Purification and properties of the NADH and NADPH specific FMN oxidoreductases from Beneckea harveyi (1977), Biochemistry, 16, 2932-2936.
[Lei 1994] Lei, B.; Liu, M.; Huang, S.; Tu, S.C. Vibrio harveyi NADPH-flavin oxidoreductase: cloning, sequencing and overexpression of the gene and purification and characterization of the cloned enzyme (1994), J. Bacteriol., 176, 3552-3558.
[Gwenin 2015] Gwenin, V.; Poornima, P.; Halliwell, J.; Ball, P.; Robinson, G.; Gwenin, C. Identification of novel nitroreductases from Bacillus cereus and their interaction with the CB1954 prodrug (2015), Biochem. Pharmacol., 98, 392-402 .